COS8 (SGD:S000001040)
GO-CAM causal activity model. Organism: Saccharomyces cerevisiae S288C.

Annotated activities:
- COS8 has no recorded molecular function [GO_REF:0000015]
- COS8 acts in protein transport to vacuole involved in ubiquitin-dependent protein catabolic process via the multivesicular body sorting pathway [PMID 25942624]
Other statements:
- COS8 (located in fungal-type vacuole) [PMID 26928762]
- COS8 (located in nuclear envelope) [PMID 12051917]